# EGF-EGFR-RAS-RalGDS signaling pathway
KEGG network element N00103, Homo sapiens
Type: Reference

## Definition
EGF -> EGFR -> GRB2 -> SOS -> RAS -> RALGDS -> RAL

## Steps
Step 1: EGF activates EGFR.
Step 2: EGFR activates GRB2.
Step 3: GRB2 activates SOS (SOS1, SOS2).
Step 4: SOS activates RAS (HRAS, KRAS, NRAS).
Step 5: RAS activates RALGDS.
Step 6: RALGDS activates RAL (RALA, RALB).

## Genes
EGF; epidermal growth factor (GeneID 1950)
EGFR; epidermal growth factor receptor (GeneID 1956)
GRB2; growth factor receptor bound protein 2 (GeneID 2885)
SOS1; SOS Ras/Rac guanine nucleotide exchange factor 1 (GeneID 6654)
SOS2; SOS Ras/Rho guanine nucleotide exchange factor 2 (GeneID 6655)
HRAS; HRas proto-oncogene, GTPase (GeneID 3265)
KRAS; KRAS proto-oncogene, GTPase (GeneID 3845)
NRAS; NRAS proto-oncogene, GTPase (GeneID 4893)
RALGDS; ral guanine nucleotide dissociation stimulator (GeneID 5900)
RALA; RAS like proto-oncogene A (GeneID 5898)
RALB; RAS like proto-oncogene B (GeneID 5899)

## Network maps
Colorectal cancer (nt06260)
Pancreatic cancer (nt06262)
Other RAS signaling (cancer) (nt06213)

## Pathways
Ras signaling pathway (hsa04014)

## References
Karnoub AE and Weinberg RA. Ras oncogenes: split personalities. Nat Rev Mol Cell Biol 9:517-31 (2008) doi:10.1038/nrm2438
Schubbert S et al. Hyperactive Ras in developmental disorders and cancer. Nat Rev Cancer 7:295-308 (2007) doi:10.1038/nrc2109
Normanno N et al. Implications for KRAS status and EGFR-targeted therapies in metastatic CRC. Nat Rev Clin Oncol 6:519-27 (2009) doi:10.1038/nrclinonc.2009.111
Berndt N et al. Targeting protein prenylation for cancer therapy. Nat Rev Cancer 11:775-91 (2011) doi:10.1038/nrc3151
